Comparisons between IMD and Toll pathways (Created with Biorender
MicroRNA Regulation in Infectious Diseases and Its Potential as a Biosensor in Future Aquaculture Industry: A Review. Aileen See SiouNing, et al. Molecules. 2023 Jun;28(11). PMC10254685, F2

Schematic diagram of comparisons between IMD and Toll pathways (Created with Biorender.com)

Possible Homo sapiens genes, matched automatically to the figure's text: NFKB1, RELA, RELB, REL, NFKB2, APRT, MFAP1, TLR4, IRAK1, MYD88
